Ortholog: tRNA-dihydrouridine synthase A
KEGG ortholog K05539
Symbol: dusA
EC: 1.-.-.-

Functional classification
KEGG Orthology (KO) > Brite Hierarchies > Protein families: genetic information processing > Transfer RNA biogenesis
Transfer RNA biogenesis > Prokaryotic type > tRNA modification factors > Dihydorouridine synthases

Genes in model organisms
Arabidopsis thaliana (thale cress): AT3G63510, AT5G47970
Escherichia coli K-12 MG1655: dusA
Oryza sativa japonica (Japanese rice): 4335364
Pseudomonas aeruginosa PAO1: PA2795
Synechocystis sp. PCC 6803: sll0926

Cross-references
COG: COG0042
GO: 0017150

References
de Crecy-Lagard V. Identification of genes encoding tRNA modification enzymes by comparative genomics. Methods Enzymol 425:153-83 (2007) doi:10.1016/S0076-6879(07)25007-4
